# THPO-MPL-JAK2 complex

Organism: Homo sapiens

## Reactions it takes part in
Thrombopoietin (THPO) + Thrombopoietin receptor (MPL) => THPO-MPL-JAK2 complex
Tyrosine-protein kinase JAK2 => THPO-MPL-JAK2 complex
THPO-MPL-JAK2 complex + Signal transducer and activator of transcription 1-alpha/beta + STAT5A-STAT5B complex + Signal transducer and activator of transcription 3 => Signal transducer and activator of transcription 1-alpha/beta + STAT5A-STAT5B complex + Signal transducer and activator of transcription 3

## Subunits
Thrombopoietin (THPO, UniProt P40225). Lineage-specific cytokine affecting the proliferation and maturation of megakaryocytes from their committed progenitor cells. It acts at a late stage of megakaryocyte development. It may be the major physiological regulator of circulating platelets.
Thrombopoietin receptor (MPL, UniProt P40238). Receptor for thrombopoietin that acts as a primary regulator of megakaryopoiesis and platelet production. May represent a regulatory molecule specific for TPO-R-dependent immune responses.
Tyrosine-protein kinase JAK2 (JAK2, UniProt O60674), EC 2.7.10.2. Non-receptor tyrosine kinase involved in various processes such as cell cycle progression, apoptosis, mitotic recombination, genetic instability and histone modifications. In the cytoplasm, plays a pivotal role in signal transduction via its association with cytokine receptors, which constitutes an initiating step in signaling for many members of the cytokine receptor superfamily including the receptors for growth hormone (GHR), prolactin (PRLR), leptin (LEPR), erythropoietin (EPOR), granulocyte-macrophage colony-stimulating factor (CSF2), thrombopoietin (THPO) and multiple interleukins. Following stimulation with erythropoietin (EPO) during erythropoiesis, it is autophosphorylated and activated, leading to its association with erythropoietin receptor (EPOR) and tyrosine phosphorylation of residues in the EPOR cytoplasmic domain. Also involved in promoting the localization of EPOR to the plasma membrane. Also acts downstream of some G-protein coupled receptors. Plays a role in the control of body weight. In the nucleus, plays a key role in chromatin by specifically mediating phosphorylation of 'Tyr-41' of histone H3 (H3Y41ph), a specific tag that promotes exclusion of CBX5 (HP1 alpha) from chromatin